Category: trans-golgi network membrane
Organism: Homo sapiens
Source: Ramilowski location, location

Members (64):
- AQP2, ATG9A, ATP7A, ATP7B, ATP9A, ATP9B, BECN1, BIRC6, BPNT2, CABP7, CALN1, CCDC91, CHST2, CLVS1, CLVS2, CNST, FURIN, GCC2, GGA1, GGA2, GGA3, GOPC, HLA-DPA1, HLA-DPB1, HLA-DQA1, HLA-DQA2, HLA-DQB1, HLA-DQB2, HLA-DRA, HLA-DRB1, HLA-DRB5, LGR5, MARCHF1, MLANA, MYO6, PCSK7, PLEKHA3, PLEKHA8, PLPP3, PTGFRN, RAB14, RAB31, RAB43, SCAMP1, SCAMP2, SCAMP5, SCYL2, SLC30A5, SLC30A6, SLC30A7
- SLC9A7, SNX1, SPG21, STX11, SYNRG, TGOLN2, TMED10, TMED9, TMEM165, VAMP4, VAMP5, VAMP7, VPS52, VPS53